Ortholog: chaperonin GroES
KEGG ortholog K04078
Symbol: groES, HSPE1

[Functional classification]
- KEGG Orthology (KO) > Brite Hierarchies > Protein families: genetic information processing > Chaperones and folding catalysts
- KEGG Orthology (KO) > Brite Hierarchies > Protein families: genetic information processing > Mitochondrial biogenesis
- Chaperones and folding catalysts > Heat shock proteins > HSP10
- Mitochondrial biogenesis > Mitochondrial protein import machinery > Matrix > Other matrix factors

[Genes in model organisms]
- Homo sapiens (human): HSPE1
- Mus musculus (house mouse): Hspe1, Gm6462
- Drosophila melanogaster (fruit fly): CG11267, CG9920
- Caenorhabditis elegans (nematode): Y22D7AL.10
- Saccharomyces cerevisiae (budding yeast): HSP10
- Arabidopsis thaliana (thale cress): CPN10, AT1G23100, CHL-CPN10, AT3G60210, CPN20
- Escherichia coli K-12 MG1655: groS
- Bacillus subtilis subsp. subtilis 168: groES
- Rattus norvegicus (rat): Hspe1, Hspd1l2
- Danio rerio (zebrafish): hspe1
- Schizosaccharomyces pombe (fission yeast): hsp10
- Oryza sativa japonica (Japanese rice): 4330925, 4332912, B1172G12.2, 4344071, 4347161, 4349426
- Mycobacterium tuberculosis H37Rv: groES
- Pseudomonas aeruginosa PAO1: groES
- Synechocystis sp. PCC 6803: groES

[Cross-references]
- COG: COG0234

[References]
- Takei Y et al. Single-molecule observation of protein folding in symmetric GroEL-(GroES)2 complexes. J Biol Chem 287:41118-25 (2012) doi:10.1074/jbc.M112.398628
